# UDP-alpha-D-galactose:soyasapogenol B 3-O-glucuronide beta-D-galactosyltransferase
KEGG reaction R09753

## Equation
UDP-alpha-D-galactose + Soyasapogenol B 3-O-D-glucuronide <=> UDP + Soyasaponin III

## Compounds
UDP (C00015, C9H14N2O12P2)
UDP-alpha-D-galactose (C00052, C15H24N2O17P2)
Soyasapogenol B 3-O-D-glucuronide (C19763, C36H58O9)
Soyasaponin III (C19865, C42H68O14)

## Substrate-product pairs
UDP / UDP-alpha-D-galactose (RC00005)
Soyasapogenol B 3-O-D-glucuronide / Soyasaponin III (RC00049)

## Enzymes
soyasapogenol B glucuronide galactosyltransferase (EC 2.4.1.272)

## Cross-references
RHEA: 31490
